Mitochondrial electron transport chain, disrupted leads to Mitochondrial ATP production, decreased
Key event relationship 188, AOP-Wiki
Upstream event: Mitochondrial electron transport chain, disrupted
Downstream event: Mitochondrial ATP production, decreased

Part of:
- Calcium-mediated neuronal ROS production and energy imbalance (AOP 26)
- DBDPE-induced inhibition of mitochondrial complex Ⅰ leading to population decline via neurotoxicity and metabotoxicity. (AOP 564)
- Increase of intracellular copper leading to cuproptosis via interference with energy metabolism (AOP 590)

Empirical evidence:
- The mitochondrial electron transport chain facilitates the efficient production of ATP [1]

References:
- ↑ Vartak R1, Porras CA, Bai Y. 2013. Protein Cell 4(8): 582-90. doi: 10.1007/s13238-013-3032-y.